SFN (stratifin)
Signalling relations curated in SPIKE. Organism: Homo sapiens.

- Member of: 14-3-3 (family)
- Upstream: TP53 activates (+) SFN by transcription regulation. Automated transfer [Riley 2008, PMID 18431400]
- Upstream: ATM regulates (effect not stated) SFN by phosphorylation. Shelly
- Interacts with: ARHGEF5 [PMID 15778465]; ABL1 (Y2H) [PMID 17145710]; ERRFI1 [PMID 15778465]; ARHGAP21 [PMID 15778465]; GPRIN2 (IP) [PMID 15778465, 16189514]; PLK4 (IP) [PMID 16189514]; DYRK1A [PMID 15778465]; PACS2 [PMID 15778465]; BAD (IP) [PMID 16189514]; KIAA0930 [PMID 15778465]; GRB7 [PMID 15778465]; EDC3 [PMID 15778465]; PARD3B [PMID 15778465]; FAM53B [PMID 15778465]; PRKAR2A (Y2H) [PMID 11414803]; PLEKHF2 (IP) [PMID 16189514]; CGN [PMID 15778465]; GAN [PMID 15778465]; RICTOR [PMID 15778465]; EGFR (Y2H) [PMID 17145710]; RACGAP1 [PMID 15778465]; MARK1 [PMID 15778465]; ITCH [PMID 15778465]; FAM117B [PMID 15778465]; TNK1 [PMID 15778465]
- Interacts with: KLHDC2 [PMID 15778465]; SAMD4A [PMID 15778465]; RND3 [PMID 15778465]; CDC42BPG [PMID 15778465]; PPFIBP2 [PMID 15778465]; PTPN2 [PMID 15778465]; ARHGEF17 [PMID 15778465]; SHROOM1 [PMID 15778465]; SFN [PMID 15778465]; SFN [PMID 15778465]; RHPN2 [PMID 15778465]; SIPA1L3 [PMID 15778465]; AJUBA (IP) [PMID 15778465]; KIAA0408 (IP) [PMID 16189514]; MARK3 (IP) [PMID 15778465, 16189514]; MAP3K20 [PMID 15778465]; TBL3 (IP) [PMID 16189514]; HNRNPD (Y2H) [PMID 16902409, 17145710]; WEE1 [PMID 15778465]; CDC25B (IP) [PMID 15173315]; KIF5B [PMID 15778465]; MAP3K2 [PMID 15778465]; TRIM25 (IP) [PMID 16189514]; KLC1 [PMID 15778465]; INAVA [PMID 15778465]
- Interacts with: IRS2 [PMID 15778465]; MARK2 [PMID 15778465]; ZFP36 (IP) [PMID 16189514]; YWHAZ [PMID 15161933]; YWHAG [PMID 15778465]; LAD1 [PMID 15778465]; PTPN3 [PMID 15778465]; USP43 [PMID 15778465]; TRIM32 [PMID 15778465]; SRRM2 [PMID 15778465]; SH3BP4 [PMID 15778465]; SRSF10 [PMID 15778465]; SAV1 [PMID 15778465]; ARHGAP32 [PMID 15778465]; HDAC4 [PMID 15778465]; NR3C1 (IP) [PMID 12730237, 16189514]; RAE1 [PMID 15778465]; KRT18 (IP) [PMID 16189514]; REEP4 [PMID 15778465]; IRS1 [PMID 15778465]; TNS4 [PMID 15778465]; CSNK2A1 [PMID 15778465]; PIK3C2B [PMID 15778465]; SHCBP1 [PMID 15778465]; ARAF [PMID 15778465]
- Interacts with: PI4KB [PMID 15778465]; SASH1 [PMID 15778465]; ARHGEF16 [PMID 15778465]; ARHGAP11A [PMID 15778465]; MAGI1 [PMID 15778465]; SH2D3A [PMID 15778465]; PARD3 [PMID 15778465]; BAX [PMID 11574543]; MPG (IP) [PMID 17353931]; SPIRE1 [PMID 15778465]; PAK4 [PMID 15778465]; NTAQ1 (Y2H) [PMID 16189514, 17145710]; PKP2 [PMID 15778465]; DENND2B [PMID 15778465]; CHST1 (IP) [PMID 16189514]; KIF23 [PMID 15778465]; RAF1 [PMID 15778465]; ILDR2 [PMID 15778465]; ABLIM1 [PMID 15778465]; PPP1R3D [PMID 15778465]; TSC2 [PMID 12438239]; SHROOM3 [PMID 15778465]; SGF29 [PMID 15778465]; BCAR1 [PMID 15778465]; TRAF6 (IP) [PMID 17353931]
- Interacts with: HDAC7 [PMID 15778465]; HNRNPU [PMID 15778465]; DTX2 [PMID 15778465]; MYCBP2 [PMID 15778465]; OSBPL3 [PMID 15778465]; KLC2 [PMID 15778465]; RALGPS2 [PMID 15778465]; PKP3 [PMID 15778465]; MAP3K5 (Y2H) [PMID 17145710]; BRAF [PMID 15778465]; CDK1 (IP) [PMID 10524633, 16189514]; SORBS2 [PMID 15778465]; SIPA1L1 [PMID 15778465]; REEP3 [PMID 15778465]; MPRIP [PMID 15778465]; LMO7 [PMID 15778465]; ISCU [PMID 15778465]; ATG5 (IP) [PMID 17353931]; SCEL [PMID 15778465]; PPFIBP1 [PMID 15778465]; TJP2 [PMID 15778465]; PDZD11 [PMID 15778465]; APC [PMID 15778465]; SYNJ2 [PMID 15778465]; ENTREP1 (IP) [PMID 16189514]
- Interacts with: CYTH2 [PMID 15778465]; USP8 [PMID 15778465]; MDM4 (IP) [PMID 16511572]; ZNF638 [PMID 15778465]; ANKS1A [PMID 15778465]; DCAF7 [PMID 15778465]; MAPKAP1 [PMID 15778465]; WDR37 [PMID 15778465]